L-lysine biosynthesis via DAP pathway in Chlorobium luteolum (strain DSM 273 / BCRC 81028 / 2530) (Pelodictyon luteolum)

Class: Amino-acid biosynthesis

Sub-pathway: (S)-tetrahydrodipicolinate from L-aspartate
Step 3 of 4: 4-hydroxy-tetrahydrodipicolinate synthase, gene dapA (Plut_1613), UniProt Q3B2G4, EC 4.3.3.7
  L-aspartate 4-semialdehyde + pyruvate = (2S,4S)-4-hydroxy-2,3,4,5-tetrahydrodipicolinate + H2O + H(+) [RHEA:34171]
  Location: Cytoplasm
  Function: Catalyzes the condensation of (S)-aspartate-beta-semialdehyde [(S)-ASA] and pyruvate to 4-hydroxy-tetrahydrodipicolinate (HTPA).
  Evidence for the pathway: by sequence model
Step 4 of 4: 4-hydroxy-tetrahydrodipicolinate reductase, gene dapB (Plut_0324), UniProt Q3B619, EC 1.17.1.8
  (S)-2,3,4,5-tetrahydrodipicolinate + NAD(+) + H2O = (2S,4S)-4-hydroxy-2,3,4,5-tetrahydrodipicolinate + NADH + H(+) [RHEA:35323]
  (S)-2,3,4,5-tetrahydrodipicolinate + NADP(+) + H2O = (2S,4S)-4-hydroxy-2,3,4,5-tetrahydrodipicolinate + NADPH + H(+) [RHEA:35331]
  Location: Cytoplasm
  Evidence for the pathway: by sequence model
